Pathway: gluconeogenesis
Organism: Sulfurihydrogenibium sp. (strain YO3AOP1)

Class: Carbohydrate biosynthesis

Member: Fructose-1,6-bisphosphatase class 1, gene fbp (SYO3AOP1_0023), UniProt B2V6E2, EC 3.1.3.11
  beta-D-fructose 1,6-bisphosphate + H2O = beta-D-fructose 6-phosphate + phosphate [RHEA:11064]
  Cofactors: Mg(2+)
  Location: Cytoplasm
  Evidence for the pathway: by sequence model
